N-methyl-L-tryptophan oxidase
KEGG ortholog K02846
Symbol: solA
EC: 1.5.3.-

[Functional classification]
- KEGG Orthology (KO) > Not Included in Pathway or Brite > Unclassified: metabolism > Enzymes with EC numbers

[Genes in model organisms]
- Escherichia coli K-12 MG1655: solA

[Cross-references]
- COG: COG0665

[References]
- Wagner MA et al. Structure of the flavocoenzyme of two homologous amine oxidases: monomeric sarcosine oxidase and N-methyltryptophan oxidase. Biochemistry 38:5588-95 (1999) PMID:10220347
- Khanna P and Schuman Jorns M. Characterization of the FAD-containing N-methyltryptophan oxidase from Escherichia coli. Biochemistry 40:1441-50 (2001) PMID:11170472
